Organism: Homo sapiens
Category: Drug Action

Compounds and other labels in the diagram:
Dipyridamole

Pathway: Dipyridamole Drug Metabolism Action Pathway (SMP0143405)